Complex: Mitochondrial processing peptidase complex
Organism: Saccharomyces cerevisiae S288C
Complex Portal accession: CPX-1630
Also called: MAS1-Mas2 heterodimer; MPP complex
Assembly: Heterodimer

Metalloprotease which cleaves off the N-terminal presequence from nuclear encoded mitochondrial precursor proteins, such as the sequence that targets the proteins to the mitochondrial matrix. Common features for cleavage of the extension peptides by MPP are a proximal basic amino acid residue, usually arginine at the P2 position, distal N-terminal basic residues generally 3-10 residues from the proximal arginine and an aromatic or less often another type of bulky hydrophobic residue at position P1'; MPP also prefers polar residues such as histidine, serine, and threonine at positions P2' and P3'.

Properties: M.W.=100 kDa.

Gene Ontology: metalloendopeptidase activity (GO:0004222); mitochondrial processing peptidase complex (GO:0017087); mitochondrion (GO:0005739); mitochondrial protein processing (GO:0034982)

Components:
- zinc(2+) (CHEBI:29105), 1 copy
- MAS1 (Mitochondrial-processing peptidase subunit beta, UniProt P10507), 1 copy
- MAS2 (Mitochondrial-processing peptidase subunit alpha, UniProt P11914), 1 copy

EC: 3.4.24.64
PDB structures: 1HR6, 1HR7
Evidence: physical interaction evidence used in manual assertion (ECO:0000353); intact:EBI-1031572